Pathway figure: Melanoma signaling networks, progression, and influences by the BCL-2 family
Paper: Born to be Alive: A Role for the BCL-2 Family in Melanoma Tumor Cell Survival, Apoptosis, and Treatment. Rina A. Anvekar, et al. Front Oncol. 2011;1:34. PMC3260552, F4
Candidate Homo sapiens genes, from OCR of the figure and alias matching: PTEN, MITF, MCL1, BMF, BAD, BAX

Caption: Melanoma signaling networks, progression, and influences by the BCL-2 family. Melanoma originates from melanocytes in the skin that acquire a series of changes that promote the progression from a normal phenotype to a nevus, primary tumor, and eventual metastatic disease. Epigenetically silenced, mutated, or deleted genes that promote disease progression are listed and discussed throughout the text. In brief, common mutations observed early in melanoma development are in the genes encoding N-RAS and B-RAF, and these are often complemented by mutations in the melanocyte regulators such as MITF and BCL-2. Subsequent changes to PTEN, CDKN2A, and mH2A along with activating mutations of the AKT/PI3K pathway synergize with early mutations. Subsequently, alterations in pro-apoptotic sensitivity upstream (e.g., p53) and downstream (e.g., APAF-1) of the mitochondrial pathway of apoptosis are suggested. In parallel to these events, the expression and function of the BCL-2 family is altered to establish marked resistance to pro-apoptotic stimulation: there is increased expression of anti-apoptotic members, and coordinated downregulation of pro-apoptotic members.
